MNXR171324: reaction in the MetaNetX namespace

Reaction: N(6)-acetyl-L-lysyl-[protein] (MNXM1090220) + salicylate (MNXM730078) = L-lysyl-[protein] (MNXM1091310) + acetylsalicylate (MNXM3526)
Not balanced or not checked.

The same reaction in each source database:
- Rhea 59516: acetylsalicylate + L-lysyl-[protein] = N(6)-acetyl-L-lysyl-[protein] + salicylate + H(+)
